Pathway figure: Intermittent activation of rat RVLM mimics AIH, mediated by PACAP in a cAMP-dependent manner
Paper: PACAP-PAC1 Receptor Activation Is Necessary for the Sympathetic Response to Acute Intermittent Hypoxia. Melissa M. J. Farnham, et al. Front Neurosci. 2019;13:881. PMC6712064, F3
Candidate Homo sapiens genes, from OCR of the figure and alias matching: ADCYAP1, MZB1, ADCYAP1R1, TSPO, CHRM3, ATP8A2, PRKAR1A, PRKAR1B, PRKAR2A, PRKAR2B, PRKACA, PRKACB, PRKACG, RAPGEF3, RAPGEF4, MALAT1

Caption: Intermittent activation of rat RVLM mimics AIH, mediated by PACAP in a cAMP-dependent manner. (A) Intermittent injections of 5 nmol glutamate in the RVLM cause a persistent increase in sympathetic nerve activity, which does not occur after intermittent injection of the vehicle control, PBS. The sympathetic response following intermittent glutamate injections is abolished by prior intrathecal infusion of the PACAP antagonist, 10 nmol PACAP(6–38). (B) An illustration of the intracellular signaling pathway used by PACAP. When PACAP binds to the PAC1 G-protein coupled receptor, the α-subunit of the G-protein is phosphorylated (“P”), adenylyl cyclase is then activated causing the conversion of ATP into cAMP. cAMP acts at 3 downstream effector proteins, Protein Kinase A (PKA), Exchange Protein Activated by cAMP (EPAC) and hyperpolarization-activated cyclic nucleotide-gated (HCN) channels. The activity of cAMP can be blocked by using a cocktail of 1μmol Rp-Diastereomer of Adenosine 3′,5-Cyclic Monophosphorothioate (Rp-cAMP), 10 nmol Brefeldin A (BFA) and 30 nmol 4-(N-Ethyl-N-phenylamino)-1,2 dimethyl-6-(methylamino)pyrimidium chloride (ZD-7288) to block the three downstream effector proteins. (C) When PKA alone is blocked using 1 μmol Rp-cAMP (small box in B) there is no significant reduction in the response to AIH. When cAMP is blocked with 1 μmol Rp-cAMP, 10 nmol BFA and 30 nmol ZD-7288 (large box in B), the sympathetic response to AIH is abolished. ∗∗P < 0.01, ∗∗∗P < 0.001.
